Regulon: Zur regulon
Species: Bacteroides eggerthii DSM 20697
Database: RegPrecise 3
Biological process: Zinc homeostasis
Effector: Zinc ion, (Zn2+)
Regulator family: FUR
Regulator locus tag: BACEGG_01378
Regulog: Zur - Bacteroidaceae
Regulator type: Transcription factor
Regulation mode: repressor
Size: 5 genes in 2 operons
Method: comparative genomics reconstruction; positions are relative to the first gene's start codon

Regulated operons:
- czcB-czcA-czcC. Site: ATGCAACTTGGTTGCAC at -71 (score 5.9). Genes: czcB (BACEGG_00329): Zinc efflux system, CzcB protein; czcA (BACEGG_00328): Zinc efflux system, CzcA protein; czcC (BACEGG_00327): Zinc efflux system, CzcC protein.
- zntA-zur. Site: TTGCAACTTGGTTGCAT at -115 (score 6.1). Genes: zntA (BACEGG_01379): Zinc-regulated zinc transporting ATPase ZntA; zur (BACEGG_01378): Zinc homeostasis transcriptional regulator Zur, Fur family.
